Organism: Pseudomonas fluorescens (strain Pf0-1)

Sub-pathway: NAD(+) from deamido-NAD(+) (ammonia route)
Step 1 of 1: NH(3)-dependent NAD(+) synthetase, gene nadE (Pfl01_0547), UniProt Q3KIW5, EC 6.3.1.5
  deamido-NAD(+) + NH4(+) + ATP = AMP + diphosphate + NAD(+) + H(+) [RHEA:21188]
  Function: Catalyzes the ATP-dependent amidation of deamido-NAD to form NAD. Uses ammonia as a nitrogen source.
  Evidence for the pathway: by sequence model

Sub-pathway: nicotinate D-ribonucleotide from nicotinate
Step 1 of 1: Nicotinate phosphoribosyltransferase, gene pncB (Pfl01_0548), UniProt Q3KIW4, EC 6.3.4.21
  5-phospho-alpha-D-ribose 1-diphosphate + nicotinate + ATP + H2O = nicotinate beta-D-ribonucleotide + ADP + phosphate + diphosphate [RHEA:36163]
  Evidence for the pathway: by sequence model

Sub-pathway: quinolinate from iminoaspartate
Step 1 of 1: Quinolinate synthase, gene nadA (Pfl01_4397), UniProt Q3K7X0, EC 2.5.1.72
  iminosuccinate + dihydroxyacetone phosphate => quinolinate + phosphate + 2 H2O + H(+) [RHEA:25888]
  Cofactors: [4Fe-4S] cluster
  Location: Cytoplasm
  Evidence for the pathway: by sequence model

Pathway: NAD(+) biosynthesis (cofactor biosynthesis) in Pseudomonas fluorescens (strain Pf0-1).
